Text mining of the figure suggests these Homo sapiens genes: TFAM, NRF1, NFE2L1, GABPA, NFE2L2, PPARGC1A, ESRRA

Caption: Proposed signaling pathway for the effect of resveratrol involving ER (estrogen receptor). Resveratrol (RESV), estrogen related receptor alpha (ERRα), PPAR gamma co-activator 1 alpha (PGC-1α), nuclear respiratory factors 1 and 2 (NRF1, NRF2), mitochondrial transcription factor A (TFAM).
Paper: Role of Resveratrol in Prevention and Control of Cardiovascular Disorders and Cardiovascular Complications Related to COVID-19 Disease: Mode of Action and Approaches Explored to Increase Its Bioavailability. Nikola Gligorijević, et al. Molecules. 2021 May;26(10):2834. PMC8151233, F5
Pathway figure: Resveratrol in Prevention and Control of Cardiovascular Disorders and Cardiovascular Complications Related to COVID-19 Disease: Mode of Action and Approaches Explored to Increase Its Bioavailability
